1-(9Z-octadecenoyl)-sn-glycero-3-phospho-L-serine (cpd40493) in ModelSEED biochemistry

formula C24H45NO9P, charge -1; SMILES CCCCCCCC/C=C\CCCCCCCC(=O)OC[C@@H](O)COP(=O)([O-])OC[C@H]([NH3+])C(=O)[O-]; InChIKey JZWNYZVVZXZRRH-YFKVPUFHSA-M

Synonyms: (2S,8R,19Z)-2-azaniumylo-8-hydroxy-5-oxido-11-oxo-4,6,10-trioxa-5-phosphaoctacos-19-en-1-oate 5-oxide; 1-(9Z)-octadecenoyl-sn-glycero-3-phosphoserine(1-); 1-C18:1(omega-9)-lysophosphatidylserine

ChEBI 74617

Formed in:
- H2O + 1,2-di-(9Z)-octadecenoyl-sn-glycero-3-phospho-L-serine => H+ + Oleate + 1-(9Z-octadecenoyl)-sn-glycero-3-phospho-L-serine (rxn52446)
Consumed in:
- Linoleoyl-CoA + 1-(9Z-octadecenoyl)-sn-glycero-3-phospho-L-serine <=> CoA + 1-(9Z-octadecenoyl)-2-(9Z,12Z-octadecadienoyl)-sn-glycero-3-phosphoserine (rxn50640)
- Arachidonyl-CoA + 1-(9Z-octadecenoyl)-sn-glycero-3-phospho-L-serine <=> CoA + 1-(9Z-octadecenoyl)-2-(5Z,8Z,11Z,14Z-eicosatetraenoyl)-sn-glycero-3-phospho-L-serine (rxn50641)
- 16:1-delta9-CoA + 1-(9Z-octadecenoyl)-sn-glycero-3-phospho-L-serine <=> CoA + 1-(9Z-octadecenoyl)-2-(9Z-hexadecenoyl)-sn-glycero-3-phospho-L-serine (rxn50646)
- strcoa + 1-(9Z-octadecenoyl)-sn-glycero-3-phospho-L-serine <=> CoA + 1-(9Z-octadecenoyl)-2-octadecanoyl-sn-glycero-3-phospho-L-serine (rxn50647)
- Oleoyl-CoA + 1-(9Z-octadecenoyl)-sn-glycero-3-phospho-L-serine <=> CoA + 1,2-di-(9Z)-octadecenoyl-sn-glycero-3-phospho-L-serine (rxn50648)
- Palmitoyl-CoA + 1-(9Z-octadecenoyl)-sn-glycero-3-phospho-L-serine <=> CoA + 1-(9Z)-octadecenoyl-2-hexadecanoyl-sn-glycero-3-phosphoserine (rxn50649)
- H2O + 1-(9Z-octadecenoyl)-sn-glycero-3-phospho-L-serine => L-Serine + H+ + 1-Acyl-sn-glycerol 3-phosphate (rxn50907)
- H2O + 1-(9Z-octadecenoyl)-sn-glycero-3-phospho-L-serine => H+ + Oleate + Glycerophosphoserine (rxn51189)